Organism: Salmonella paratyphi C (strain RKS4594)

Sub-pathway: 5-aminolevulinate from L-glutamyl-tRNA(Glu)
Step 2 of 2: Glutamate-1-semialdehyde 2,1-aminomutase, gene hemL (SPC_0218), UniProt C0Q5R5, EC 5.4.3.8
  (S)-4-amino-5-oxopentanoate = 5-aminolevulinate [RHEA:14265]
  Cofactors: pyridoxal 5'-phosphate
  Location: Cytoplasm
  Evidence for the pathway: by sequence model

Sub-pathway: coproporphyrinogen-III from 5-aminolevulinate
Step 2 of 4: Porphobilinogen deaminase, gene hemC (SPC_4048), UniProt C0Q3B3, EC 2.5.1.61
  4 porphobilinogen + H2O = hydroxymethylbilane + 4 NH4(+) [RHEA:13185]
  Cofactors: dipyrromethane
  Function: Tetrapolymerization of the monopyrrole PBG into the hydroxymethylbilane pre-uroporphyrinogen in several discrete steps.
  Evidence for the pathway: by sequence model
Step 4 of 4: Uroporphyrinogen decarboxylase, gene hemE (SPC_3998), UniProt C0Q2S9, EC 4.1.1.37
  uroporphyrinogen III + 4 H(+) = coproporphyrinogen III + 4 CO2 [RHEA:19865]
  Location: Cytoplasm
  Function: Catalyzes the decarboxylation of four acetate groups of uroporphyrinogen-III to yield coproporphyrinogen-III.
  Evidence for the pathway: by sequence model

Sub-pathway: protoporphyrinogen-IX from coproporphyrinogen-III (O2 route)
Step 1 of 1: Oxygen-dependent coproporphyrinogen-III oxidase, gene hemF (SPC_1207), UniProt C0PZ88, EC 1.3.3.3
  coproporphyrinogen III + O2 + 2 H(+) = protoporphyrinogen IX + 2 CO2 + 2 H2O [RHEA:18257]
  Cofactors: a divalent metal cation
  Location: Cytoplasm
  Evidence for the pathway: by sequence model

Pathway: protoporphyrin-IX biosynthesis (porphyrin-containing compound metabolism) in Salmonella paratyphi C (strain RKS4594).
